Data on one enzyme class from the literature (BRENDA) (part 5 of 6)

Narukawa, Y.; Niimura, A.; Noguchi, H.; Tamura, H.; Kiuchi, F. New diterpenoids with estrogen sulfotransferase inhibitory activity from Leonurus sibiricus L. (2014), J. Nat. Med., 68, 125-131.
Organisms: Homo sapiens
Natural substrates and products: 3'-phosphoadenylyl sulfate + estrone -> adenosine 3',5'-bisphosphate + estrone 3-sulfate
Substrates and products: 3'-phosphoadenylyl sulfate + 17beta-estradiol -> adenosine 3',5'-bisphosphate + 17beta-estradiol sulfate
Inhibitors (-): (+)-6beta-hydroxy-15,16-epoxylabda-8,13(16),14-trien-7-one; (+)-hispanone; (-)-6,9:15,16-diepoxy-9alpha-hydroxy-8,9-seco-13(16),14-labdadiene-7-one; leosibiric acid A (most potent inhibition); leosibiric acid B; Meclofenamic acid; not inhibited by isoleoheterin, (-)-8n-acetoxy-15,16-epoxy-8,9-seco-13(16),14-labdadiene-7,9-dione, (-) hispanolone, (+)-leoheterin, (+)-galeopsin, and (+)-sibiricinone B
IC50: 0.0054 mM for Meclofenamic acid (at pH 6.0 and 37°C); 0.0079 mM for leosibiric acid A (at pH 6.0 and 37°C); 0.0198 mM for (+)-hispanone (at pH 6.0 and 37°C); 0.0232 mM for leosibiric acid B (at pH 6.0 and 37°C); 0.0313 mM for (+)-6beta-hydroxy-15,16-epoxylabda-8,13(16),14-trien-7-one (at pH 6.0 and 37°C); 0.0405 mM for (-)-6,9:15,16-diepoxy-9alpha-hydroxy-8,9-seco-13(16),14-labdadiene-7-one (at pH 6.0 and 37°C)
Localisation: cytosol
Source tissue: liver

Piccinato, C.A.; Neme, R.M.; Torres, N.; Sanches, L.R.; Derogis, P.B.; Brudniewski, H.F.; Rosa e Silva, J.C.; Ferriani, R.A. Effects of steroid hormone on estrogen sulfotransferase and on steroid sulfatase expression in endometriosis tissue and stromal cells (2016), J. Steroid Biochem. Mol. Biol., 158, 117-126.
Organisms: Homo sapiens
Natural substrates and products: 3'-phosphoadenylyl sulfate + estrone -> adenosine 3',5'-bisphosphate + estrone 3-sulfate
Expression: down-regulated (reduced SULT1E1 expression is observed in the eutopic endometrium relative to the superficial lesions as well as during the follicular phase of the menstrual cycle)
Source tissue: endometrium

Ihunnah, C.A.; Wada, T.; Philips, B.J.; Ravuri, S.K.; Gibbs, R.B.; Kirisci, L.; Rubin, J.P.; Marra, K.G.; Xie, W. Estrogen sulfotransferase/SULT1E1 promotes human adipogenesis (2014), Mol. Cell. Biol., 34, 1682-1694.
Organisms: Homo sapiens
Natural substrates and products: 3'-phosphoadenylyl sulfate + estrone -> adenosine 3',5'-bisphosphate + estrone 3-sulfate
Function: physiological function (the enzyme promotes human adipogenesis)
Expression: up-regulated (the enzyme expression is low in preadipocytes but increases upon differentiation)
Source tissue: adipose tissue; adipose-derived stem cell
Application: medicine (there is a positive correlation between the enzyme expression and body mass index)

Li, Y.; Xu, Y.; Li, X.; Qin, Y.; Hu, R. Effects of PPAR-alpha agonist and IGF-1 on estrogen sulfotransferase in human vascular endothelial and smooth muscle cells (2013), Mol. Med. Rep., 8, 133-139.
Organisms: Homo sapiens
Natural substrates and products: 3'-phosphoadenylyl sulfate + estrone -> adenosine 3',5'-bisphosphate + estrone 3-sulfate
Expression: down-regulated (WY14643 decreases SULT1E1 mRNA and SULT1E1 protein levels); up-regulated (insulin-like growth factor-1 increases SULT1E1 mRNA and SULT1E1 protein levels)
Source tissue: HUASMC cell; HUVEC cell; umbilical vein endothelial cell

Chai, X.; Guo, Y.; Jiang, M.; Hu, B.; Li, Z.; Fan, J.; Deng, M.; Billiar, T.R.; Kucera, H.R.; Gaikwad, N.W.; Xu, M.; Lu, P.; Yan, J.; Fu, H.; Liu, Y.; Yu, L.; Huang, M.; Zeng, S.; Xie, W. Oestrogen sulfotransferase ablation sensitizes mice to sepsis (2015), Nat. Commun., 6, 7979.
Organisms: Mus musculus
Natural substrates and products: 3'-phosphoadenylyl sulfate + estrone -> adenosine 3',5'-bisphosphate + estrone 3-sulfate
Function: malfunction (enzyme ablation sensitizes mice to sepsis-induced death); physiological function (transgenic overexpression of the enzyme promotes estrogen deactivation and sensitizes mice to cecal ligation and puncture-induced inflammatory response)
Expression: up-regulated (lipopolysaccharide, lipopeptide Pam3CSK4, or TLR2 induce the expression of estrogen sulfotransferase)
Localisation: cytosol
Source tissue: Kupffer cell; liver

Wang, X.; Chen, X.; Feng, X.; Chang, F.; Chen, M.; Xia, Y.; Chen, L. Triclosan causes spontaneous abortion accompanied by decline of estrogen sulfotransferase activity in humans and mice (2015), Sci. Rep., 5, 18252.
Organisms: Homo sapiens, Mus musculus
Natural substrates and products: 3'-phosphoadenylylsulfate + estrogen -> adenosine 3',5'-bisphosphate + estrogen sulfate [Mus musculus, Homo sapiens]
Inhibitors (-): triclosan [Homo sapiens, Mus musculus]
Function: malfunction (inhibition of Eenzyme activity produces placental thrombosis and spontaneous abortion) [Mus musculus, Homo sapiens]
Source tissue: blood plasma [Mus musculus, Homo sapiens]; placenta [Mus musculus, Homo sapiens]

Garbacz, W.G.; Jiang, M.; Xie, W. Sex-dependent role of estrogen sulfotransferase and steroid sulfatase in metabolic homeostasis (2017), Adv. Exp. Med. Biol., 1043, 455-469 .
Organisms: Homo sapiens, Mus musculus, Mus musculus C57BL/6J
Natural substrates and products: 3'-phosphoadenylyl sulfate + 17beta-estradiol -> adenosine 3',5'-bisphosphate + 17beta-estradiol 3-sulfate [Homo sapiens, Mus musculus, Mus musculus C57BL/6J]; 3'-phosphoadenylyl sulfate + diethylstilbestrol -> adenosine 3',5'-bisphosphate + diethylstilbestrol sulfate [Homo sapiens, Mus musculus, Mus musculus C57BL/6J]; 3'-phosphoadenylyl sulfate + estrone -> adenosine 3',5'-bisphosphate + estrone 3-sulfate [Homo sapiens, Mus musculus, Mus musculus C57BL/6J]; 3'-phosphoadenylyl sulfate + tamoxifen -> adenosine 3',5'-bisphosphate + tamoxifen sulfate [Homo sapiens, Mus musculus, Mus musculus C57BL/6J]; 3'-phosphoadenylyl sulfate + testosterone -> adenosine 3',5'-bisphosphate + testosterone sulfate [Homo sapiens, Mus musculus]
Substrates and products: EST has a particularly high affinity for estrogens as substrates including estradiol (17beta-estradiol), estrone, and a variety of synthetic estrogens, like diethylstilbestrol and tamoxifen. EST also exhibits a low affinity for thyroid hormones, testosterones, or glucocorticoids [Homo sapiens, Mus musculus, Mus musculus C57BL/6J]
Function: evolution (the estrogen sulfotransferase (EST or SULT1E1) is a member of the sulfotransferase family. It shares high amino acid homology with other sulfotransferase isoforms. But EST is believed to have unique functions due to its distinct substrates and specific tissue distribution and sex-regulated expression. The effect of EST on adipogenesis seems to be species specific. The anti-adipogenic activity of EST in mice is opposite to the pro-adipogenic effect of the same enzyme in human adipocytes) [Homo sapiens, Mus musculus]; malfunction (EST ablation produces completely opposite metabolic phenotype in female and male obese mice. Male Est-/- mice develop age-dependent Leydig cell hypertrophy/hyperplasia and impaired steroidogenesis, have reduced total and forward sperm motility, and produce smaller litters compared with age-matched wild-type males. In female mice, ablation of the mouse Sult1e1 gene causes placental thrombosis and spontaneous fetal loss, which is associated with elevated free estrogen levels in the circulation and the amniotic fluid. The expression of EST can also be stimulated in the liver by dexamethasone through the activation of the glucocorticoid receptor (GR). The activation of GR can lead to hyperglycemia in genetically obese viable yellow (Avy) female mice due to an aberrant shift in hepatic androgen/ estrogen balance. Castration of male mice abolishes EST expression in the epididymal fat, whereas testosterone supplementation restores it. Although EST expression can be induced in the parametrial fat of female mice, whole body ablation of EST does not cause any differences in fat indices (fat weight normalized to body weight) between female WT and EST-/- mice. EST-/- male mice have their epididymal and inguinal fat indices significantly higher than those of the wild-type mice. Adipocyte size in EST-/- male mice is markedly larger than that of wild-type mice, but under chow diet, these changes are not accompanied by obvious metabolic abnormalities. EST loss in obese males worsens metabolic phenotype. Female obe mice exhibit completely opposite metabolic phenotypes. Whole body loss of EST expression in the ob/ob background decreases hepatic gluconeogenesis and lipogenesis, improves body composition and insulin sensitivity, and increases energy expenditure. Ablation of EST in female ob/ob mice does not affect WAT inflammation) [Mus musculus]; metabolism (sulfonation and desulfation are two opposing processes that represent an important layer of regulation of estrogenic activity via ligand supplies. Enzymatic activities of families of enzymes, known as sulfotransferases and sulfatases, lead to structural and functional changes of the steroids, thyroids, xenobiotics, and neurotransmitters. Estrogen sulfotransferase (EST) and steroid sulfatase (STS, EC 3.1.6.2) represent negative and positive regulation of the estrogen activity, respectively. This is because EST-mediated sulfation deactivates estrogens, whereas STS-mediated desulfation converts the inactive estrogen sulfates to active estrogens. Sex-dependent role of estrogen sulfotransferase and steroid sulfatase in metabolic homeostasis) [Mus musculus]; metabolism (sulfonation and desulfation are two opposing processes that represent an important layer of regulation of estrogenic activity via ligand supplies. Enzymatic activities of families of enzymes, known as sulfotransferases and sulfatases, lead to structural and functional changes of the steroids, thyroids, xenobiotics, and neurotransmitters. Estrogen sulfotransferase (EST) and steroid sulfatase (STSEC 3.1.6.2) represent negative and positive regulation of the estrogen activity, respectively. This is because EST-mediated sulfation deactivates estrogens, whereas STS-mediated desulfation converts the inactive estrogen sulfates to active estrogens. Sex-dependent role of estrogen sulfotransferase and steroid sulfatase in metabolic homeostasis) [Homo sapiens]; adipogenesis is differentially regulated by EST in murine and human adipocytes [Homo sapiens, Mus musculus]
Function: physiological function (estrogen sulfotransferase (EST) mediates sulfation and deactivation of estrogens. Consistent with the function of EST in estrogen sulfation and deactivation, EST plays an important role in protecting the reproductive tissue in both sexes. EST plays a role in inhibiting the estrogen-dependent growth of breast cancer cells both in vitro and in vivo through its activity in deactivating estrogens. Overexpression of EST in 3T3-L1 cells or transgenic expression of EST in the white adipose tissue (WAT) of female mice results in decreased differentiation of primary adipocytes and smaller adipocyte size, suggesting that conditional EST expression/activity in WAT has a profound effect on female adiposity, inhibitory effect of EST on adipogenesis probably resulting from the activation of ERK1/2 MAPK and inhibition of insulin signaling, which explains a blunted glucose uptake in parametrial adipose tissue during the hyperinsulinemic-euglycemic clamp in EST transgenic female mice. Although EST expression can be induced in the parametrial fat of female mice, whole body ablation of EST does not cause any differences in fat indices (fat weight normalized to body weight) between female wild-type and EST-/- mice. The obese males that have higher fasting glucose level and worse glucose tolerance performance also show impaired glucose-stimulated insulin secretion. Transgenic expression of EST in female WAT does not significantly change the mRNA expression levels of proinflammatory genes such as MCP1 and IL-beta) [Mus musculus]; physiological function (estrogen sulfotransferase (EST) mediates sulfation and deactivation of estrogens. Consistent with the function of EST in estrogen sulfation and deactivation, EST plays an important role in protecting the reproductive tissue in both sexes. EST plays a role in inhibiting the estrogen-dependent growth of breast cancer cells both in vitro and in vivo through its activity in deactivating estrogens. The pro-adipogenic effect resulting from EST overexpression in primary adipose-derived stem cells (ASCs) can be mimicked by using an estrogen receptor (ER) antagonist or ER knockdown, suggesting that EST promotes adipogenesis by deactivating estrogens. Although the expression of EST can be positively associated with general adiposity or BMI scores, it does not correlate with the circulating levels of estradiol or testosterone in both men and women. EST through controlling the local availability of the estrogens has a profound effect on adipocyte metabolism and growth. Elevated EST expression in white adipose tissue (WAT) in obese men and women is significantly associated with the expression of tumor necrosis factor alpha (TNF-alpha) and suppressor of cytokine signaling-3 (SOCS3), a downstream target of TNF-alpha and a marker of inflammation. Potential inflammatory regulation of the enzyme, at least in human adipose tissues) [Homo sapiens]
Expression: down-regulated (a confirmed repressor of EST gene in human primary hepatocytes and hepatocellular carcinoma Huh7 cells is pregnane X receptor (PXR), when the PXR is activated by rifampicin. Aryl hydrocarbon receptor (AhR) activation has also been shown to suppress EST expression) [Homo sapiens]; up-regulated (hepatic EST is also positively regulated by the liver X receptor (LXR). The induction of EST in acute inflammation in sepsis model is nuclear factor kappa-B (NF-kappaB) dependent, and EST is an NF-kappaB target gene. Inflammation and oxidative stress induce the activation of nuclear factor 2 (Nrf2), followed by the induction of EST who is a direct transcriptional target of Nrf2) [Homo sapiens]; up-regulated (the mRNA and protein expression of EST is highly induced in the livers of obese and diabetogenic leptin receptor deficient C57BL/KsJ-db/db mice. The leptin-deficient ob/ob mice as well as wild-type mice fed with Western style high-fat diet also show increased expression of EST specifically in the liver. The expression of EST can also be stimulated in the liver by dexamethasone through the activation of the glucocorticoid receptor (GR). Although the basal expression of Est in the female mouse WAT is low, it can be induced in the parametrial fat by testosterone treatment. The induction of EST expression by testosterone in female mice is WAT specific, because testosterone treatment fails to induce the expression of EST in the liver. The xenobiotic nuclear receptor, constitutive androstane receptor (CAR), induces the expression of EST in the mouse liver in response to diallyl sulfide (DAS) treatment. Environmental pollutants such as dioxin, polychlorinated biphenyl 153, or bisphenol A have also been reported to induce the hepatic expression of EST in a sex-specific manner. Another inducer of EST expression is hypoxia and oxidative stress as shown in the mouse model of liver ischemia and reperfusion (I/R) injury. Inflammation and oxidative stress induce the activation of nuclear factor 2 (Nrf2), followed by the induction of EST who is a direct transcriptional target of Nrf2) [Mus musculus]
Localisation: cytosol [Homo sapiens, Mus musculus]
Source tissue: adipocyte (EST is predominantly expressed in stromal vascular cells (pre-adipocytes). Consistent with the pre-adipocyte pattern of expression, the expression of EST is dramatically reduced in differentiated 3T3-L1 cells or mature primary adipocytes) [Mus musculus]; adipose tissue (EST expression is detectable in the subcutaneous adipose tissue in both obese women and men. The expression of EST in the abdominal subcutaneous fat of obese and nonobese female human subjects and in primary adipose-derived stem cells (ASCs) isolated from female subjects is low, but the expression of EST increases with the onset of differentiation. EST is detectable in the subcutaneous adipose tissue in both obese women and men, especially in the abdominal area) [Homo sapiens]; adipose-derived stromal cell (pre-adipocytes, predominantly) [Mus musculus]; adrenal cortex [Homo sapiens]; brain [Homo sapiens]; epididymis (high level in males. Castration of male mice abolishes EST expression in the epididymal fat, whereas testosterone supplementation restores it, suggesting that EST expression in male WAT is testosterone-dependent) [Mus musculus]; epithelial cell [Homo sapiens]; fat pad (high level in males. Castration of male mice abolishes EST expression in the epididymal fat, whereas testosterone supplementation restores it, suggesting that EST expression in male WAT is testosterone-dependent) [Mus musculus]; gastrointestinal tract (epithelial cells) [Homo sapiens]; hepatocyte [Homo sapiens]; hepatoma cell [Homo sapiens]; Huh-7 cell [Homo sapiens]; kidney [Homo sapiens]; liver [Homo sapiens]; liver (low level under normal diet) [Mus musculus]; in mice, the expression of EST shows sex specificity. Male, but not female, mice express a high basal level of EST in the white adipose tissue (WAT). The expression of EST in the male epididymal fat pad is particularly highly. The expression of EST is also detected at a lower level in several other white adipose depots, but not in the brown adipose tissue [Mus musculus]; STS is upregulated in patients with chronic inflammatory liver diseases. Tissue distribution and the transcriptional regulation of EST and STS exhibit obvious sex and species specificity [Homo sapiens]; primary cell [Homo sapiens]; white adipose tissue [Homo sapiens]; white adipose tissue (WAT, high level in females. EST expression in male WAT is testosterone-dependent. Although the basal expression of Est in the female mouse WAT is low, it can be induced in the parametrial fat by testosterone treatment. The induction of EST expression by testosterone in female mice is WAT specific, because testosterone treatment fails to induce the expression of EST in the liver) [Mus musculus]
Variants: elevated EST expression in white adipose tissue (WAT) in obese men and women is significantly associated with the expression of tumor necrosis factor alpha (TNF-alpha) and suppressor of cytokine signaling-3 (SOCS3), a downstream target of TNF-alpha and a marker of inflammation [Homo sapiens]; the mRNA and protein expression of EST is highly induced in the livers of obese and diabetogenic leptin receptor deficient C57BL/KsJ-db/db mice. The db/db genotype does not change the constitutive expression of the enzyme in the testis. The leptin-deficient ob/ob mice as well as wild-type mice fed with Western style high-fat diet also show increased expression of EST specifically in the liver. The expression of EST can also be stimulated in the liver by dexamethasone through the activation of the glucocorticoid receptor (GR). The activation of GR can lead to hyperglycemia in genetically obese viable yellow (Avy) female mice due to an aberrant shift in hepatic androgen/ estrogen balance. Overexpression of EST in 3T3-L1 cells or transgenic expression of EST in the WAT of female mice results in decreased differentiation of primary adipocytes and smaller adipocyte size, suggesting that conditional EST expression/activity in WAT has a profound effect on female adiposity. Only tissue-specific or local changes in insulin sensitivity were shown in the female murine model of WAT-EST overexpression. Transgenic expression of EST in female WAT does not significantly change the mRNA expression levels of proinflammatory genes such as MCP1 and IL-beta [Mus musculus]

Uno, Y.; Murayama, N.; Yamazaki, H. Molecular and functional characterization of cytosolic sulfotransferases in cynomolgus macaque (2019), Biochem. Pharmacol., 166, 153-162 .
Organisms: Macaca fascicularis
Natural substrates and products: 3'-phosphoadenylyl sulfate + 1-naphthol -> adenosine 3',5'-bisphosphate + 1-naphthyl sulfate (best substrate); 3'-phosphoadenylyl sulfate + 17beta-estradiol -> adenosine 3',5'-bisphosphate + 17beta-estradiol sulfate; 3'-phosphoadenylyl sulfate + 4-nitrophenol -> adenosine 3',5'-bisphosphate + 4-nitrophenyl sulfate; 3'-phosphoadenylyl sulfate + dehydroepiandrosterone -> adenosine 3',5'-bisphosphate + dehydroepiandrosterone 3-sulfate; 3'-phosphoadenylyl sulfate + dopamine -> adenosine 3',5'-bisphosphate + dopamine sulfate; 3'-phosphoadenylyl sulfate + estrone -> adenosine 3',5'-bisphosphate + estrone 3-sulfate
Substrates and products: 3'-phosphoadenylyl sulfate + 1-naphthol -> adenosine 3',5'-bisphosphate + 1-naphthyl sulfate; 3'-phosphoadenylyl sulfate + 17beta-estradiol -> adenosine 3',5'-bisphosphate + 17beta-estradiol 3-sulfate; 3'-phosphoadenylyl sulfate + dehydroepiandrosterone -> adenosine 3',5'-bisphosphate + dehydroepiandrosterone 3-sulfate (best substrate)
Function: evolution (gene structure and genomic organization of each cynomolgus SULTs are similar to those of the human orthologues. SULT1B1 and SULT1E1 form a gene cluster)
Localisation: cytosol
Source tissue: jejunum (predominantly); quantitative real-time RT-PCR enzyme expression analysis in female and male tissue samples, tissue distribution and expression pattern, overview
Temperature optimum: 37 °C (assay at)
Cloning: gene SULT1E1, DNA and amino acid sequence determination and analysis, localized on chromosome 5, sequence comparisons and phylogenetic analysis, gene structure and genomic organization of each cynomolgus SULTs, recombinant expression in Escherichia coli cytosol, quantitative real-time RT-PCR enzyme expression analysis

Sun, Y.; Machalz, D.; Wolber, G.; Parr, M.; Bureik, M. Functional expression of all human sulfotransferases in fission yeast, assay development, and structural models for isoforms SULT4A1 and SULT6B1 (2020), Biomolecules, 10, 1-17 .
Organisms: Homo sapiens
Substrates and products: 3'-phosphoadenylyl sulfate + 6-hydroxy-4-methylbenzo[d]thiazole-2-carbonitrile -> adenosine 3',5'-bisphosphate + ? (i.e. proluciferin substrate UGT-Glo substrate A, GSA)
Application: analysis (a modified variant of sulfotransferase assay employs permeabilized fission yeast cells (enzyme bags). A new and convenient SULT activity assay is based on the sulfation of a proluciferin compound, which is catalyzed by SULT1E1, SULT2A1, SULT4A1, and SULT6B1); synthesis (generation of a complete set of recombinant fission yeast strains each expressing one of the 14 human SULT enzymes. The intracellular production of the cofactor 3'-phosphoadenosine 5'-phosphosulfate (PAPS) necessary for SULT activity is sufficiently high to support metabolite production)

Garbacz, W.G.; Jiang, M.; Xu, M.; Yamauchi, J.; Dong, H.H.; Xie, W. Sex- and tissue-specific role of estrogen sulfotransferase in energy homeostasis and insulin sensitivity (2017), Endocrinology, 158, 4093-4104 .
Organisms: Mus musculus, Mus musculus C57BL/6J
Natural substrates and products: 3'-phosphoadenylyl sulfate + estrone -> adenosine 3',5'-bisphosphate + estrone 3-sulfate [Mus musculus, Mus musculus C57BL/6J]
Function: malfunction (loss of Est in male ob/ob mice, but not in female ob/ob mice, exacerbates the diabetic phenotype. Transgenic reconstitution of Est in the adipose tissue, but not in the liver, attenuates diabetic phenotype in Est-deficient ob/ob mice (obe mice). Mechanistically, adipose reconstitution of Est in obe mice (oae mice) results in reduced local and systemic inflammation, improved insulin sensitivity, and increased energy expenditure. At the molecular level, adipose induction of lipocalin-2 (Lcn2) in oae males may have contributed to the inhibition of inflammation because the level of Lcn2 is negatively associated with tumor necrosis factor (TNF) alpha expression, and treatment of differentiated adipocytes with Lcn2 antagonizes TNFalpha-responsive inhibition of insulin signaling. The metabolic benefit of adipose reconstitution of Est is sex specific, because adipose reconstitution of Est in obe females has little effect. Interestingly, despite their improved metabolic functions, obe male mice with reconstituted Est in their adipose tissue fail to ameliorate the impairment of the structure and function of the pancreatic islets) [Mus musculus]; physiological function (Estrogen sulfotransferase catalyzes the sulfoconjugation and deactivation of estrogens. plays an important role in regulating the tissue and systemic estrogen activity. Sulfoconjugation inactivates estrogens because the sulfonated estrogens cannot bind to the estrogen receptors and they are more susceptible to urinary excretion. Sex- and tissue-specific role of estrogen sulfotransferase in energy homeostasis and insulin sensitivity. The WATexpression of Est ensures a sufficient deactivation of estrogens in males, whereas the testicular expression of Est protects the male reproductive system from estrogen toxicity. The Est expression in the adipose tissue, but not in the liver, is essential to protect mice from systemic and local inflammation and metabolic syndrome in a male-specific manner. Adipose reconstitution of Est fails to rescue the pancreatic beta cell damage in Est-deficient ob/ob (obe) male mice. Liver reconstitution of Est fails to ameliorate inflammation and diabetic phenotype in obe male mice) [Mus musculus]
Expression: up-regulated (liver has a low basal expression of Est, but the hepatic expression of Est is highly induced in the ob/ob, db/db, and HFD-induced obese mice) [Mus musculus]
Source tissue: 3T3-L1 cell [Mus musculus]; liver (liver has a low basal expression of Est, but the hepatic expression of Est is highly induced in the ob/ob, db/db, and HFD-induced obese mice) [Mus musculus]; the expression of Est exhibits both tissue and sex specificity. In male mice, the expression of Est is high in the white adipose tissue (WAT) and testis [Mus musculus]; testis (high level in male mice) [Mus musculus]; white adipose tissue (WAT, high level in male mice) [Mus musculus]
Variants: mice with adipose tissue (WAT) reconstitution of Est in Est-deficient ob/ob mice (oae mice) are generated by crossing the obe mice with the aP2-Est transgenic mice that express Est in the adipose tissue under the control of the aP2 gene promoter. The resulting oae mice bear the expression of Est in the adipose tissue in the background of obe. Est-deficient ob/ob mice with transgenic reconstitution of Est in liver (ole mice) are generated by crossing the obe mice with the Lap-Est transgenic mice that express Est in the liver under the control of the liver-enriched activator protein (Lap) gene promoter. The resulting ole mice bear the expression of Est in the liver in the background of obe. Adipose reconstitution of Est improves the metabolic function of obe mice in a male-specific manner, phenotypes, overview. The reduced WAT local and systemic inflammation in oae males may have been accounted for by the upregulation of Lcn2. The induction of Lcn2 is consistent with the notion that the expression of Lcn2 can be suppressed by estrogens, so the increased deactivation of estrogen in oae mice causes a desuppression of Lcn2 in the adipose tissue. The induction of Lcn2 is bothWAT specific and male specific because the liver expression of Lcn2 is comparable between the obe and oae males, and the aP2-Est transgene has little effect on the adipose expression of Lcn2 in oae females. In contrast to the notion that Lcn2 might be an inflammatory marker, a striking negative association between the WAT expression of Lcn2 and TNF-alpha is found, suggesting that Lcn2 might actually antagonize TNF-alpha as part of a negative feedback loop. Treatment of differentiated 3T3-L1 cells with Lcn2 attenuates the TNF-alpha-responsive suppression of insulin signaling, including the expression of insulin-responsive genes such as Srbep-1c and Fas. Adipose reconstitution of Est fails to rescue the pancreatic beta cell damage in obe males [Mus musculus]
Cloning: gene EST, real-time PCR enzyme expression analysis [Mus musculus]

Parker, V.S.; Squirewell, E.J.; Lehmler, H.J.; Robertson, L.W.; Duffel, M.W. Hydroxylated and sulfated metabolites of commonly occurring airborne polychlorinated biphenyls inhibit human steroid sulfotransferases SULT1E1 and SULT2A1 (2018), Environ. Toxicol. Pharmacol., 58, 196-201 .
Organisms: Homo sapiens
Natural substrates and products: 3'-phosphoadenylyl sulfate + 17beta-estradiol -> adenosine 3',5'-bisphosphate + 17beta-estradiol sulfate; SULT1E1 catalyzes the sulfation of estradiol and other phenolic steroids
Substrates and products: 3'-phosphoadenylyl sulfate + 17beta-estradiol -> adenosine 3',5'-bisphosphate + 17beta-estradiol sulfate (SULT1E1 has a high affinity and catalytic efficiency for estradiol as substrate)
Inhibitors (-): 2,2',5,5'-tetrachloro-4-hydroxybiphenyl; 2,3',4-trichloro-4'-hydroxybiphenyl (the inhibitor has been identified as a metabolite in human plasma with an estimated half-life of 6.5 years); 2,4'-dichloro-4-hydroxybiphenyl; 3,3'-dichloro-4-hydroxybiphenyl; 4-chloro-4'-hydroxybiphenyl; hydroxylated and sulfated metabolites of commonly occurring airborne polychlorinated biphenyls inhibit human steroid sulfotransferases SULT1E1 and SULT2A1 (EC 2.8.2.2). No inhibition by 4-chloro-4'-hydroxybiphenylsulfate, 2,4'-dichloro-4-hydroxybiphenylsulfate, 3,3'-dichloro-4-hydroxybiphenylsulfate, and 2,2',5,5'-tetrachloro-4-hydroxybiphenylsulfate at up to 0.01 mM
Ki: inhibition kinetics
IC50: 0.0000072 mM for 3,3'-dichloro-4-hydroxybiphenyl (recombinant SULT1E1, pH 7.4, 37°C); 0.0000073 mM for 2,3',4-trichloro-4'-hydroxybiphenyl (recombinant SULT1E1, pH 7.4, 37°C); 0.000018 mM for 2,4'-dichloro-4-hydroxybiphenyl (recombinant SULT1E1, pH 7.4, 37°C); 0.000019 mM for 2,2',5,5'-tetrachloro-4-hydroxybiphenyl (recombinant SULT1E1, pH 7.4, 37°C); 0.00044 mM for 2,3',4-trichloro-4'-biphenylsulfate (recombinant SULT1E1, pH 7.4, 37°C); 0.0013 mM for 4-chloro-4'-hydroxybiphenyl (recombinant SULT1E1, pH 7.4, 37°C)
Function: metabolism (both SULT1E1 and SULT2A1 can play important roles in steroid signaling through regulation of the active forms of the hormones); physiological function (SULT1E1 is involved in estrogenic signaling through regulation of intracellular concentrations of the active hormone)
pH optimum: 7.4 (assay at)
Temperature optimum: 37 °C (assay at)
Cloning: recombinant expression of the enzyme in Escherichia coli strain BL21(DE3)
Purification: recombinant enzyme from Escherichia coli strain BL21(DE3)

BRENDA reference 761725
Organisms: Homo sapiens
Natural substrates and products: 3'-phosphoadenylyl sulfate + estrone -> adenosine 3',5'-bisphosphate + estrone 3-sulfate
Substrates and products: human estrogen sulfotransferase and its related fluorescently labeled decapeptides with a YKDG sequence specifically interact with oxidized low-density lipoprotein. Interaction between human SULT1E1 (hSULT1E1), which has a YKEG sequence (residues 61-64) unlike other human SULTs, and Ox-LDL. hSULT1E1 specifically binds to Ox-LDL and its major lipid component (lysophosphatidylcholine, LPC), and platelet-activating factor (PAF), which bear a marked resemblance to LPC in terms of structure and activity. An N-terminally fluorescein isothiocyanate (FITC)-labeled decapeptide (MIYKEGDVEK, FITC-hSULT1E1-P10) corresponding to residues 59-68 of hSULT1E1 also specifically binds to Ox-LDL, LPC, and PAF
Function: hSULT1E1 may change its charge and structure in the presence of LDL/Ox-LDL, for example, a monomer or a dimer, likely leading to the change of biological activity of hSULT1E1; physiological function (estrogen sulfotransferase (SULT1E) mainly catalyzes the sulfation of estrogens, which are known to prevent the pathogenesis of atherosclerosis. Human estrogen sulfotransferase and its related fluorescently labeled decapeptides specifically interact with oxidized low-density lipoprotein, peptides with a YKDG sequence specifically bind to oxidized low-density lipoprotein (Ox-LDL), which plays a major role in the pathogenesis of atherosclerosis. Ox-LDL is abundant in atherosclerotic plaques and is associated with plaque instability. Ox-LDL is believed to cause cell formation in macrophages through Ox-LDL uptake via scavenger receptors in atherosclerotic lesions)
Localisation: cytosol
Source tissue: placenta; testis
Subunits: dimer (hSULT1E1 is biologically active as a dimer. hSULT1E1 may change its charge and structure in the presence of LDL/Ox-LDL, for example, a monomer or a dimer, likely leading to the change of biological activity of hSULT1E1)
pH optimum: 7.4 (assay at)
Temperature optimum: 37 °C (assay at)
Application: analysis (N-terminally fluorescein isothiocyanate (FITC)-labeled decapeptide (MIYKEGDVEK, FITC-hSULT1E1-P10) corresponding to residues 59-68 of hSULT1E1 can be used as an efficient fluorescent probe for the detection of Ox-LDL, LPC, and PAF, which could facilitate the mechanistic study, identification, diagnosis, prevention, and treatment of atherosclerosis)

Enzyme: EC 2.8.2.4: estrone sulfotransferase.
Narukawa 2014, Protein: SULT1E1 (P49888)
Narukawa 2014, Names used: E-ST; estrogen sulfotransferase; SULT1E1
Piccinato 2016, Protein: SULT1E1 (P49888)
Piccinato 2016, Names used: SULT1E1
Ihunnah 2014, Protein: SULT1E1 (P49888)
Ihunnah 2014, Names used: EST; estrogen sulfotransferase; SULT1E1
Li 2013, Protein: SULT1E1 (P49888)
Li 2013, Names used: estrogen sulfotransferase; SULT1E1
Chai 2015, Protein: Sult1e1 (P49891)
Chai 2015, Names used: EST; oestrogen sulfotransferase; SULT1E1
Wang 2015, Protein: SULT1E1 (P49888) [Homo sapiens]
Wang 2015, Names used: EST [Mus musculus, Homo sapiens]; estrogen sulfotransferase [Mus musculus, Homo sapiens]; SULT1E1 [Mus musculus, Homo sapiens]
Garbacz 2017a, Protein: SULT1E1 (P49888) [Homo sapiens]; Sult1e1 (P49891) [Mus musculus, Mus musculus C57BL/6J]
Garbacz 2017a, Names used: EST [Homo sapiens, Mus musculus]; estrogen sulfotransferase [Homo sapiens, Mus musculus]; SULT1E1 [Homo sapiens, Mus musculus]
Uno 2019, Protein: SULT1E1 (Q2XV97)
Uno 2019, Names used: cytosolic sulfotransferase; SULT1E1
Sun 2020, Protein: SULT1E1 (P49888) (isoform SULT1E1)
Sun 2020, Names used: SULT1E1
Garbacz 2017b, Protein: Sult1e1 (P49891) [Mus musculus, Mus musculus C57BL/6J]
Garbacz 2017b, Names used: EST [Mus musculus]; estrogen sulfotransferase [Mus musculus]; SULT1E1 [Mus musculus]
Parker 2018, Protein: SULT1E1 (P49888)
Parker 2018, Names used: estrogen sulfotransferase; steroid sulfotransferase; SULT1E1
BRENDA reference 761725, Protein: SULT1E1 (P49888)
BRENDA reference 761725, Names used: estrogen sulfotransferase; hSULT1E1; SULT1E